A drug

[Properties]
* Formula: C26H24F4N6O
* Exact mass: 512.1948
* Mol weight: 512.50

[Efficacy]
* Antineoplastic, Smoothened receptor antagonist

[Targets]
* SMO

[Pathways of the targets]
* Hedgehog signaling pathway (hsa04340)
* Pathways in cancer (hsa05200)

[Class]
* Antineoplastic
* DG01566  Hedgehog signaling inhibitor

This drug is Taladegib (USAN/INN).
KEGG drug D10671

[Classification]
* Drug groups > Antineoplastic > DG01566  Hedgehog signaling inhibitor
* Target-based classification of drugs > G Protein-coupled receptors > Frizzled / Smoothened family > Smoothened > SMO

[Cross-references]
* CAS: 1258861-20-9
* PubChem: 254741632
* PDB-CCD: 1KS[PDBj]
